Drug group: Arimoclomol
KEGG drug group DG03022

## Members
- D11374  Arimoclomol (USAN)
- D11493  Arimoclomol citrate (USAN)  <US>

## Comment
- ATC code: N07XX17
